Peptidoglycan biosynthesis in Leptothrix cholodnii (strain ATCC 51168 / LMG 8142 / SP-6) (Leptothrix discophora (strain SP-6))

Class: Cell wall biogenesis

Member: Phospho-N-acetylmuramoyl-pentapeptide-transferase, gene mraY (Lcho_0519), UniProt B1XYR0, EC 2.7.8.13
  UDP-N-acetyl-alpha-D-muramoyl-L-alanyl-gamma-D-glutamyl-meso-2,6-diaminopimeloyl-D-alanyl-D-alanine + di-trans,octa-cis-undecaprenyl phosphate = di-trans,octa-cis-undecaprenyl diphospho-N-acetyl-alpha-D-muramoyl-L-alanyl-D-glutamyl-meso-2,6-diaminopimeloyl-D-alanyl-D-alanine + UMP [RHEA:28386]
  Cofactors: Mg(2+)
  Location: Cell inner membrane; Multi-pass membrane protein
  Function: Catalyzes the initial step of the lipid cycle reactions in the biosynthesis of the cell wall peptidoglycan: transfers peptidoglycan precursor phospho-MurNAc-pentapeptide from UDP-MurNAc-pentapeptide onto the lipid carrier undecaprenyl phosphate, yielding undecaprenyl-pyrophosphoryl-MurNAc-pentapeptide, known as lipid I.
  Evidence for the pathway: by sequence model
Member: UDP-N-acetylglucosamine 1-carboxyvinyltransferase, gene murA (Lcho_1585), UniProt B1XX71, EC 2.5.1.7
  phosphoenolpyruvate + UDP-N-acetyl-alpha-D-glucosamine = UDP-N-acetyl-3-O-(1-carboxyvinyl)-alpha-D-glucosamine + phosphate [RHEA:18681]
  Location: Cytoplasm
  Function: Cell wall formation. Adds enolpyruvyl to UDP-N-acetylglucosamine.
  Evidence for the pathway: by sequence model
Member: UDP-N-acetylmuramate--L-alanine ligase, gene murC (Lcho_0523), UniProt B1XYR4, EC 6.3.2.8
  UDP-N-acetyl-alpha-D-muramate + L-alanine + ATP = UDP-N-acetyl-alpha-D-muramoyl-L-alanine + ADP + phosphate + H(+) [RHEA:23372]
  Location: Cytoplasm
  Evidence for the pathway: by sequence model
